2-(2-aminoethyl)pyridine
Mus musculus, Comparative Toxicogenomics Database, MeSH C006183

2-(2-aminoethyl)pyridine results in increased expression of mRNA:
- Il6 (PMID 9657254)

Interactions in context:
- 2-(2-aminoethyl)pyridine binds to and results in increased activity of HRH1 protein (PMID 9657254)
- HRH1 protein promotes the reaction [2-(2-aminoethyl)pyridine results in increased expression of IL6 mRNA] (PMID 9657254)
